A drug group

[Class]
Antibacterial
DG01551  Macrolide antibiotic

The drug group described above: 16-Membered ring macrolide antibiotic
KEGG drug group DG01876

[Members]
Spiramycin
D05908  Spiramycin (JAN/USAN/INN)  <JP>
D02420  Acetylspiramycin (JP19)
D08527  Spiramycin adipate
D08528  Spiramycin embonate
Midecamycin
D01339  Midecamycin (JP19/INN)
D01636  Midecamycin acetate (JP19)
Josamycin
D01235  Josamycin (JP19/USAN/INN)
D05351  Josamycin propionate (JP19)
D01897  Rokitamycin (JAN/INN)
Kitasamycin
D02000  Kitasamycin tartrate (JP19)
D01614  Acetylkitasamycin (JP19)
D02269  Kitasamycin (JP19/USAN)
Tilmicosin
D02492  Tilmicosin (USP/INN)
D02493  Tilmicosin phosphate (USAN)
Tylosin
D02490  Tylosin (USP/INN)
D09809  Tylosin acetate isovalerte (JAN)
D10033  Tylosin tartrate (USP)
Rosaramicin
D05757  Rosaramicin (USAN/INN)
D05758  Rosaramicin butyrate (USAN)
D05760  Rosaramicin sodium phosphate (USAN)
D05759  Rosaramicin propionate (USAN)
D05761  Rosaramicin stearate (USAN)
Tylvalosin
D10032  Tylvalosin (USAN/INN)
D10034  Tylvalosin tartrate (USAN)
D05153  Neutramycin (USAN)
D05713  Relomycin (USAN/INN)
D05717  Repromicin (USAN/INN)
D10492  Tildipirosin (USAN/INN)
